Gene cluster studied by experiment.
Organism: Alteromonas sp. 76-1
Genome: LR136958.1, 1950044-1962304
Loci: ALT761_01682-ALT761_01689
Evidence: growth assay, sequence homology analysis
PMID: 30936857

Genes in order:

ALT761_01682, 1-933 (-): hypothetical protein
ALT761_01683, 1164-2183 (-): transcription factor, LacI,DBD-SUPERFAMILY + 0036955
ALT761_01684, 2241-3359 (-): CAZyme, PL7_5
ALT761_01685, 3539-6466 (-): transporter, TC 1.B.14.12.2
ALT761_01686, 7207-7974 (+): 3-oxoacyl-[acyl-carrier protein] reductase
ALT761_01687, 8064-9308 (+): Mn2+/Fe2+ NRAMP family transporter
ALT761_01688, 9321-9812 (+): signal transduction protein, SKI
ALT761_01689, 9925-9925 (+): CAZyme, PL6 + PL6_1

The entry described above is alginate degradation locus of Alteromonas sp. 76-1 (PUL0126).